RHEA:44244: 2-(9Z-octadecenoyl)-glycerol + 1,2-di-(9Z-octadecenoyl)-sn-glycero-3-phosphocholine = 1,2-di-(9Z-octadecenoyl)-glycerol + 1-(9Z-octadecenoyl)-sn-glycero-3-phosphocholine

Left side:
- 2-(9Z-octadecenoyl)-glycerol [2-oleoylglycerol]: CHEBI:73990; formula C21H40O4, charge 0; SMILES CCCCCCCC/C=C\CCCCCCCC(=O)OC(CO)CO
- 1,2-di-(9Z-octadecenoyl)-sn-glycero-3-phosphocholine [1,2-dioleoyl-sn-glycero-3-phosphocholine]: CHEBI:74669; formula C44H84NO8P, charge 0; SMILES CCCCCCCC/C=C\CCCCCCCC(=O)OC[C@H](COP(=O)([O-])OCC[N+](C)(C)C)OC(=O)CCCCCCC/C=C\CCCCCCCC
Right side:
- 1,2-di-(9Z-octadecenoyl)-glycerol [1,2-dioleoylglycerol]: CHEBI:52323; formula C39H72O5, charge 0; SMILES CCCCCCCC/C=C\CCCCCCCC(=O)OCC(CO)OC(=O)CCCCCCC/C=C\CCCCCCCC
- 1-(9Z-octadecenoyl)-sn-glycero-3-phosphocholine [1-O-oleoyl-sn-glycero-3-phosphocholine]: CHEBI:28610; formula C26H52NO7P, charge 0; SMILES CCCCCCCC/C=C\CCCCCCCC(=O)OC[C@@H](O)COP(=O)([O-])OCC[N+](C)(C)C
Reaction SMILES (left to right): CCCCCCCC/C=C\CCCCCCCC(=O)OC(CO)CO.CCCCCCCC/C=C\CCCCCCCC(=O)OC[C@H](COP(=O)([O-])OCC[N+](C)(C)C)OC(=O)CCCCCCC/C=C\CCCCCCCC>>CCCCCCCC/C=C\CCCCCCCC(=O)OCC(CO)OC(=O)CCCCCCC/C=C\CCCCCCCC.CCCCCCCC/C=C\CCCCCCCC(=O)OC[C@@H](O)COP(=O)([O-])OCC[N+](C)(C)C
Status: approved, chemically balanced.

Enzymes curated in Swiss-Prot (1 proteins, 1 organisms):
- Saccharomyces cerevisiae (strain ATCC 204508 / S288c) (Baker's yeast): LRO1, Phospholipid:diacylglycerol acyltransferase (P40345; physiological direction left-to-right; experimental; PMID:18037386)

Literature: PMID:18037386
